tomoregulin-1
KEGG ortholog K23607
Symbol: TMEFF1

[Functional classification]
- KEGG Orthology (KO) > Brite Hierarchies > Protein families: metabolism > Peptidases and inhibitors
- Peptidases and inhibitors > Peptidase inhibitors > Family I1: Kazal family

[Genes in model organisms]
- Homo sapiens (human): MSANTD3-TMEFF1, TMEFF1
- Mus musculus (house mouse): Tmeff1
- Rattus norvegicus (rat): Tmeff1
- Danio rerio (zebrafish): tmeff1b, tmeff1a

[References]
- Eib DW and Martens GJ. A novel transmembrane protein with epidermal growth factor and follistatin domains expressed in the hypothalamo-hypophysial axis of Xenopus laevis. J Neurochem 67:1047-55 (1996) PMID:8752111
